MNXR190561: Betaine lipid synthase (3-amino-3-carboxypropyltransferase) (16:0/18:1(9Z))

Reaction: S-methyl-5'-thioadenosine + Diacylglycerolhomoserine (16:0/18:1(9Z)) = S-adenosyl-L-methionine + 1,2-Diacyl-sn-glycerol (1-hexadecanoyl,2-(9Z)-octadecenoyl, 16:0/18:1(9Z))
Not balanced or not checked.
Compounds:
- S-methyl-5'-thioadenosine (MNXM1101977; chebi:17509), C11H15N5O3S, charge 0, SMILES CSC[C@H]1O[C@@H](N2C=NC3=C2N=CN=C3N)[C@H](O)[C@@H]1O
- Diacylglycerolhomoserine (16:0/18:1(9Z)) (MNXM148218; biggM:dghs1601819Z)
- S-adenosyl-L-methionine (MNXM1363767; chebi:59789), C15H23N6O5S, charge 1, SMILES C[S+](CC[C@H]([NH3+])C(=O)[O-])C[C@H]1O[C@@H](N2C=NC3=C2N=CN=C3N)[C@H](O)[C@@H]1O
- 1,2-Diacyl-sn-glycerol (1-hexadecanoyl,2-(9Z)-octadecenoyl, 16:0/18:1(9Z)) (MNXM145574; biggM:12dgr1601819Z)

The same reaction in each source database:
- BiGG ACPT1601819Z (Betaine lipid synthase (3-amino-3-carboxypropyltransferase) (16:0/18:1(9Z))): 5-Methylthioadenosine + H+ + Diacylglycerolhomoserine (16:0/18:1(9Z)) = S-Adenosyl-L-methionine + 1,2-Diacyl-sn-glycerol (1-hexadecanoyl,2-(9Z)-octadecenoyl, 16:0/18:1(9Z))
- ModelSEED rxn34842 (betaine lipid synthase (3-amino-3-carboxypropyltransferase) (16:0/18:1(9Z)); R_ACPT1601819Z): S-Adenosyl-L-methionine + 1,2-Diacyl-sn-glycerol (1-hexadecanoyl,2-(9Z)-octadecenoyl, 16:0/18:1(9Z)) = H+ + 5-Methylthioadenosine + diacylglycerolhomoserine (16:0/18:1(9Z))
